RHEA:74759: isorhamnetin + S-adenosyl-L-methionine = 3,3'-O-dimethylquercetin + S-adenosyl-L-homocysteine + H(+)

Participants:
- isorhamnetin [isorhamnetin(1−)]: CHEBI:144055; formula C16H11O7, charge -1; SMILES COc1cc(-c2oc3cc([O-])cc(O)c3c(=O)c2O)ccc1O
- S-adenosyl-L-methionine [S-adenosyl-L-methionine zwitterion]: CHEBI:59789; formula C15H23N6O5S, charge 1; SMILES C[S+](CC[C@H]([NH3+])C(=O)[O-])C[C@H]1O[C@@H](n2cnc3c(N)ncnc32)[C@H](O)[C@@H]1O
- 3,3'-O-dimethylquercetin: CHEBI:194063; formula C17H13O7, charge -1; SMILES COc1cc(-c2oc3cc([O-])cc(O)c3c(=O)c2OC)ccc1O
- S-adenosyl-L-homocysteine [S-adenosyl-L-homocysteine zwitterion]: CHEBI:57856; formula C14H20N6O5S, charge 0; SMILES Nc1ncnc2c1ncn2[C@@H]1O[C@H](CSCC[C@H]([NH3+])C(=O)[O-])[C@@H](O)[C@H]1O
- H(+) [hydron]: CHEBI:15378; formula H, charge 1; SMILES [H+]
Reaction SMILES (left to right): COC1=C(O)C=CC(C2=C(O)C(=O)C3=C(C=C([O-])C=C3O)O2)=C1.C[S+](CC[C@H]([NH3+])C(=O)[O-])C[C@H]1O[C@@H](N2C=NC3=C2N=CN=C3N)[C@H](O)[C@@H]1O>>COC1=C(O)C=CC(C2=C(OC)C(=O)C3=C(/C=C([O-])\C=C/3O)O2)=C1.NC1=NC=NC2=C1N=CN2[C@@H]1O[C@H](CSCC[C@H]([NH3+])C(=O)[O-])[C@@H](O)[C@H]1O.[H+]
Status: approved, chemically balanced.
Gene Ontology function: GO:0102444 isorhamnetin 3-O-methyltransferase activity
Cross-references: MetaCyc RXN-13929

Enzymes curated in Swiss-Prot (2 proteins, 2 organisms):
- Solanum habrochaites (Wild tomato) (Lycopersicon hirsutum): MOMT3, Myricetin 3-O-methyltransferase 3 (M9Z1G5; physiological direction left-to-right; experimental; PMID:22711283)
- Solanum lycopersicum (Tomato) (Lycopersicon esculentum): MOMT3, Myricetin 3-O-methyltransferase 3 (A0A3Q7HYF0; physiological direction left-to-right; experimental; PMID:22711283)

Literature: PMID:22711283
